What Goes On Must Come Off: phosphatases gate-crash the DNA damage response
What Goes On Must Come Off: phosphatases gate-crash the DNA damage response. Dong-Hyun Lee, et al. Trends Biochem Sci. ;36(11):569-577. PMC3402068, F1

This is a schematic depicting a selection of factors involved in the DDR that are phosphorylated in response to DSBs. Phosphatases (indicated in blue text) regulate a small subset of these factors. (A) DNA repair proteins that are potentially involved in the choice of repair pathway (the MRN complex [MRE11–RAD50–NBS1], ATM, H2AX, MDC1, BRCA1, 53BP1, and KAP1) and in the initiation stage of the repair process. (B) Homologous Recombination (HR) is promoted in S and G2 phase. MRN initiates resection at the DSB site with CTIP and EXO1 followed by RPA accumulation on single strand DNA. BRCA2 mediates the displacement of RPA, and formation of recombinogenic RAD51 filaments. Strand invasion by RAD51 filaments results in formation of D loops which are resolved by the anti-recombinase RTEL1 {**undergoes dephosphorylation after DNA damage []}. Unresolved D-loops can result in Holliday Junctions (HJ) which are resolved by SLX4 (* phosphomimetic mutants have distinct phenotype [], implying the importance of dephosphorylation) with MUS81/EME1. (C) Non-homologous End Joining (NHEJ) is dominant in G1 phase. Ku proteins are rapidly recruited to DSB sites to tether DSB ends and activate DNA-PK, and to facilitate NHEJ. DNA-PK stabilizes DSB ends and prevents resections through autophosphorylation and its activity is regulated by multiple phosphatases. Ligatable ends are processed by ARTEMIS, and ligation is enhanced by XRCC4/XLF/PNK. (D) Check point regulation. Proliferating cells go through G1/S, intra-S, and G2/M checkpoints prior to entering mitosis. The indicated proteins are involved in these checkpoints.

Automatic matches of the figure's words to Homo sapiens gene names (unchecked): ATM, H2AX, MDC1, BRCA1, ATR, EXO1, RPA2, RAD51, BRCA2, XRCC4, MDM2, MUS81, EME1, SLX4, RTEL1
Automatic matches of the figure's words to Mus musculus gene names (unchecked): Atm, H2ax, Mdc1, Brca1, Atr, Exo1, Rpa2, Rad51, Brca2, Xrcc4, Mdm2, Mus81, Eme1, Slx4, Rtel1
